The Nucleobase/Ascorbate Transporter (NAT) or Nucleobase:Cation Symporter-2 (NCS2) Family (TC 2.A.40)

Transporter Classification Database family. Class 2: Electrochemical Potential-driven Transporters; subclass 2.A: Porters (uniporters, symporters, antiporters). Superfamily: APC Superfamily. 43 transport systems.

2.A.40.1.1  Uracil permease Bacteria UraA of E. coli (P0AGM7)
  Substrates: uracil
  Protein: uraA (P0AGM7) - Uracil permease - Escherichia coli (strain K12) - 13 TMS - Cell inner membrane / Multi-pass membrane protein
  Structures: 3QE7
  PMIDs: 7721693, 9205837, 9278503, 16738553, 15919996
  Pfam: PF00860

2.A.40.1.2  High affinity uracil permeaseBacteriaPyrP of Lactococcus lactis (gbCAB89870)
  Substrates: uracil
  Protein: LL14B4_RS08415 (Q9CF78) - PyrP - Lactococcus lactis (subsp. lactis) (Streptococcus lactis) - 13 TMS - Cell inner membrane / Multi-pass membrane protein
  PMIDs: 11337471
  Pfam: PF00860

2.A.40.1.3  Putative pyrimidine permease, RutG (Loh et al., 2006) BacteriaRutG of E. coli (P75892)
  Substrates: pyrimidine
  Protein: rutG (P75892) - Putative pyrimidine permease RutG - Escherichia coli (strain K12) - 14 TMS - Cell inner membrane / Multi-pass membrane protein
  PMIDs: 8905232, 9278503, 16738553, 15919996, 16540542
  Pfam: PF00860

2.A.40.1.4  Uracil permease Bacteria Firmicutes PyrP of Bacillus subtilis
  Substrates: uracil
  Protein: pyrP (P39766) - Uracil permease - Bacillus subtilis (strain 168) - 12 TMS - Cell membrane / Multi-pass membrane protein
  PMIDs: 1709162, 8206849, 9384377, 19383706
  Pfam: PF00860

2.A.40.2.1  Purine permease Bacteria YcpX of Clostridium perfringens
  Substrates: 7H-purine
  Protein: cpx (P50487) - Putative purine permease CPE0397 - Clostridium perfringens (strain 13 / Type A) - 12 TMS - Cell membrane / Multi-pass membrane protein
  PMIDs: 11792842, 8162194
  Pfam: PF00860

2.A.40.2.2  Putative xanthine/uracil/vitamin C permease of 529 aas and 13 TMSs.
  Example: Archaea Euryarchaeota Putative permease of Methanocorpusculum labreanum
  Protein: A2SPV2 - Xanthine/uracil/vitamin C permease - Methanocorpusculum labreanum (strain ATCC 43576 / DSM 4855 / Z) - 13 TMS

2.A.40.2.3  Uncharacterized putative purine permease of 427 aas and 13 or 14 TMSs.
  Example: Archaea Euryarchaeota UP of Pyrococcus furiosus
  Protein: Q8U1G8 - Putative purine permease - Pyrococcus furiosus (strain ATCC 43587 / DSM 3638 / JCM 8422 / Vc1) - 14 TMS

2.A.40.3.1  Xanthine permease Bacteria PbuX (XanP) of Bacillus subtilis
  Substrates: 9H-xanthine
  Protein: pbuX (P42086) - Xanthine permease - Bacillus subtilis (strain 168) - 13 TMS - Cell membrane / Multi-pass membrane protein
  PMIDs: 9098051, 8969496, 9384377
  Pfam: PF00860

2.A.40.3.2  Uric acid permease Bacteria PucJ of Bacillus subtilis
  Substrates: 7,9-dihydro-1H-purine-2,6,8(3H)-trione
  Protein: pucJ (O32139) - Uric acid permease PucJ - Bacillus subtilis (strain 168) - 13 TMS - Cell membrane / Multi-pass membrane protein
  PMIDs: 9384377, 11344136, 12823818
  Pfam: PF00860

2.A.40.3.3  Xanthine permease, YgfO (Karatza et al., 2006). Ile432 and Asn430 in helix 7 are important for xanthine binding (Papakostas et al., 2008).
  Example: YgfO of E. coli (P67444) [Bacteria]
  Substrates: 7,9-dihydro-1H-purine-2,6,8(3H)-trione, 9H-xanthine
  Protein: uacT (Q46821) - Uric acid transporter UacT - Escherichia coli (strain K12) - 12 TMS - Cell inner membrane / Multi-pass membrane protein
  PMIDs: 9278503, 16738553, 15919996
  Pfam: PF00860

2.A.40.3.4  Uric acid uptake porter of 430 aas and 13 TMSs, PucK. May function together with PucJ (TC# 2.A.40.3.2) (Schultz et al. 2001).
  Example: Bacteria Firmicutes PucK of Bacillus subtilis
  Substrates: 7,9-dihydro-1H-purine-2,6,8(3H)-trione, 7,9-dihydro-1H-purine-2,6,8(3H)-trione
  Protein: pucK (O32140) - Uric acid permease PucK - Bacillus subtilis (strain 168) - 13 TMS - Cell membrane / Multi-pass membrane protein

2.A.40.4.1  High affinity uric acid-xanthine permease, UapA Fungi UapA of Emericella nidulans
  Substrates: hydron, pyrimidine, 7H-purine, uracil, 7,9-dihydro-1H-purine-2,6,8(3H)-trione, 9H-xanthine
  Protein: uapA (Q07307) - Uric acid-xanthine permease - Aspergillus nidulans (strain FGSC A4 / ATCC 38163 / CBS 112.46 / NRRL 194 / M139) (Emericella nidulans) - 12 TMS - Membrane / Multi-pass membrane protein
  Structures: 5i6c
  PMIDs: 8226862, 15953615, 16372000, 10824738, 15049821, 16096268
  Pfam: PF00860

2.A.40.4.2  The putative xanthine permease, YicE (Karatza and Frillingos, 2005)BacteriaYicE of E. coli (POAGM9)
  Substrates: 9H-xanthine
  Protein: xanP (P0AGM9) - Xanthine permease XanP - Escherichia coli (strain K12) - 12 TMS - Cell membrane / Multi-pass membrane protein
  PMIDs: 7686882, 9278503, 16738553, 2017136
  Pfam: PF00860

2.A.40.4.3  The YgfO (XanQ) purine (xanthine) transporter. Residues involved in substrate binding have been identified (Georgopoulou et al., 2010). TMS3 functions in substrate recognition (Karena and Frillingos, 2011). Many more essential residues have more recently been identified (Karena et al. 2015).
  Example: Bacteria Proteobacteria XanQ of E. coli (P67444)
  Substrates: 9H-xanthine
  Protein: xanQ (P67444) - Xanthine permease XanQ - Escherichia coli (strain K12) - 13 TMS - Cell inner membrane / Multi-pass membrane protein
  PMIDs: 9278503, 16738553, 16096267, 15919996, 18359771, 19581302
  Pfam: PF00860

2.A.40.4.4  Purine (uric acid and xanthine) permease, UapC. Present in many Ascomycetes (Krypotou and Diallinas 2014).
  Example: Eukaryota Fungi UapC of Emericella nidulans
  Substrates: 7,9-dihydro-1H-purine-2,6,8(3H)-trione, 9H-xanthine
  Protein: uapC (P48777) - Purine permease - Aspergillus nidulans (strain FGSC A4 / ATCC 38163 / CBS 112.46 / NRRL 194 / M139) (Emericella nidulans) - 14 TMS - Membrane / Multi-pass membrane protein
  PMIDs: 7721763, 16372000
  Pfam: PF00860

2.A.40.4.6  XanQ or PbuX, purine base uptake porter specific for xanthine and guanine. It is of 463 aas and 13 or 14 TMSs in a 5 + 3 or 4 +1 + 4 TMS arrangement (Tatsaki et al. 2021).
  Example: Bacteria Proteobacteria XanQ of Neisseria meningitidis
  Substrates: guanine, 9H-xanthine
  Protein: Q7DDK5 - Xanthine/uracil permease family protein - Neisseria meningitidis serogroup B (strain MC58) - 14 TMS - Membrane / Multi-pass membrane protein

2.A.40.5.1  General purine permease, UapC Fungi UapC of Emericella nidulans
  Substrates: 7H-purine
  Protein: ybbY (P77328) - Putative purine permease YbbY - Escherichia coli (strain K12) - 13 TMS - Cell inner membrane / Multi-pass membrane protein
  PMIDs: 10601204, 9278503, 16738553, 15919996
  Pfam: PF00860

2.A.40.5.2  Putative purine permease of 440 aas and 13 TMSs, YwdJ. It belongs to the HCO3_cotransp/Xan_ur_permease families in CDD.
  Example: Bacteria Firmicutes YwkJ of Bacillus subtilis
  Protein: ywdJ (P39618) - Putative purine permease YwdJ - Bacillus subtilis (strain 168) - 12 TMS - Cell membrane / Multi-pass membrane protein

2.A.40.5.3  Putative xanthine/uracil/vitamin C permease of 431 aas and 12 TMSs.
  Example: Bacteria Fusobacteria UP of Sebaldella termitidis
  Protein: D1AKK0 - Xanthine/uracil/vitamin C permease - Sebaldella termitidis (strain ATCC 33386 / NCTC 11300) - 12 TMS

2.A.40.6.1  L-ascorbate:Na+ symporter, SVCT1. (L-ascorbate:Na+= 1:2; Mackenzie et al., 2008)Animals SVCT1 of Rattus norvegicus
  Substrates: sodium(1+), L-ascorbic acid
  Protein: Slc23a1 (Q9WTW7) - Solute carrier family 23 member 1 - Rattus norvegicus (Rat) - 11 TMS - Membrane / Multi-pass membrane protein
  PMIDs: 10331392, 15489334
  Pfam: PF00860

2.A.40.6.2  Ca2+/Mg2+-dependent L-ascorbate:Na+ symporter, SVCT2; Na+:ascorbate = 2:1; binding order: Na+, ascorbate, Na+ (Na+ increases the affinity for ascorbate; Ca2+/Mg2+ are required for function) (Godoy et al., 2007). AnimalsSVCT2 of Homo sapiens (Q9WTW8)
  Substrates: calcium(2+), magnesium(2+), sodium(1+), L-ascorbic acid
  Protein: SLC23A2 (Q9UGH3) - Solute carrier family 23 member 2 - Homo sapiens (Human) - 12 TMS - Membrane / Multi-pass membrane protein
  OMIM: 603791
  PMIDs: 9804989, 10471399, 10556521, 10395795, 11396616, 9039502, 12168954, 11780052, 15489334, 19690332
  Pfam: PF00860

2.A.40.6.3  High affinity (Km = 30 µM) uric acid-xanthine transporter; leaf permease protein 1, LPE1 (necessary for proper chloroplast development in maize) (Argyrou et al., 2001) PlantsLPE1 of Zea mays (Q41760)
  Protein: LPE1 (Q41760) - Nucleobase-ascorbate transporter LPE1 - Zea mays (Maize) - 13 TMS - Membrane / Multi-pass membrane protein
  PMIDs: 8721750, 11283348
  Pfam: PF00860

2.A.40.6.4  solute carrier family 23 (nucleobase transporters), member 3, SVCT3 or SLC23A3. Function not certain as of 1/2013 (Bürzle et al. 2013).
  Example: Eukaryota Metazoa SLC23A3 of Homo sapiens
  Substrates: base
  Protein: SLC23A3 (Q6PIS1) - Solute carrier family 23 member 3 - Homo sapiens (Human) - 8 TMS - Membrane / Multi-pass membrane protein
  PMIDs: 14702039, 15815621, 15489334
  Pfam: PF00860

2.A.40.6.5  Solute carrier family 23 member 1 (Na+/L-ascorbic acid transporter 1; Sodium-dependent vitamin C transporter 1) (hSVCT1; Yolk sac permease-like molecule 3) (Bürzle et al. 2013).
  Example: Eukaryota Metazoa SLC23A1 of Homo sapiens
  Substrates: sodium(1+), L-ascorbic acid
  Protein: SLC23A1 (Q9UHI7) - Solute carrier family 23 member 1 - Homo sapiens (Human) - 13 TMS - Membrane / Multi-pass membrane protein
  PMIDs: 9804989, 10556483, 10556521, 10631088, 11584081, 11396616, 15372022, 15489334
  Pfam: PF00860

2.A.40.6.6  Nucleobase-ascorbate transporter 12 (AtNAT12) Eukaryota Viridiplantae NAT12 of Arabidopsis thaliana
  Protein: NAT12 (Q3E7D0) - Nucleobase-ascorbate transporter 12 - Arabidopsis thaliana (Mouse-ear cress) - 12 TMS - Cell membrane / Multi-pass membrane protein
  PMIDs: 16982705, 10617197, 14593172, 14506206
  Pfam: PF00860

2.A.40.6.7  Solute carrier family 23 member 2-like protein (SLC23.A.4) of 614 aas and 13 or 14 TMSs, SNBT1. Mutations allowed functional insertion into fungal membranes (Kourkoulou et al. 2019). It transports urate and purine nucleobases in a sodium ion-dependent process (Yamamoto et al. 2010; Yasujima et al. 2018).
  Example: Eukaryota Metazoa SNBT1 of Rattus norvegicus, the Norway rat.
  Substrates: 7H-purine, guanine, thymine, 7,9-dihydro-1H-purine-2,6,8(3H)-trione, hypoxanthine, 9H-xanthine
  Protein: NP_001256967.1 - solute carrier family 23 member 2-like - Rattus norvegicus - 13 TMS

2.A.40.7.1  The purine (hypoxanthine/adenine/guanine) transporter, AzgA (Cecchetto et al., 2004). Topological modeling has revealed a potential substrate binding cavity, and residues important for transport activity have been identified (Krypotou et al. 2014).
  Example: Eukaryota Fungi AzgA of Aspergillus (Emericella) nidulans (CAE00849)
  Substrates: adenine, guanine, hypoxanthine
  Protein: Q7Z8R3 - AzgA - Emericella nidulans (Aspergillus nidulans) - 12 TMS - Cytoplasm
  PMIDs: 14597637, 16372000
  Pfam: PF00860

2.A.40.7.2  Hypoxanthine/guanosine uptake transporter, PbuG (Johansen et al., 2003) Bacteria Firmicutes PbuG of Bacillus subtilis (CAB12456)
  Substrates: guanosine, hypoxanthine
  Protein: pbuG (O34987) - Guanine/hypoxanthine permease PbuG - Bacillus subtilis (strain 168) - 12 TMS - Cell membrane / Multi-pass membrane protein
  PMIDs: 8969499, 9384377, 3110131, 11591660, 12923093
  Pfam: PF00860

2.A.40.7.3  The purine transporter Azg1 (takes up 8-azadenine and 8-azaguanine but not other toxic nucleobase analogues; similar to Azg2 of A. thaliana (Q84MA8); (Mansfield et al. 2009). Eukaryota Viridiplantae Azg1 of Arabidopsis thaliana (Q9SRK7)
  Substrates: 7H-purine
  Protein: AZG1 (Q9SRK7) - Adenine/guanine permease AZG1 - Arabidopsis thaliana (Mouse-ear cress) - 13 TMS - Membrane / Multi-pass membrane protein
  PMIDs: 11130713, 14593172, 19121308
  Pfam: PF00860

2.A.40.7.4  Adenine permease, YicO. Also recognize with low micromolar affinity N(6)-benzoyladenine, 2,6-diaminopurine, and purine (Papakostas et al. 2013).
  Example: Bacteria Proteobacteria YicO of Escherichia coli
  Substrates: guanosine, hypoxanthine
  Protein: adeQ (P31440) - Adenine permease AdeQ - Escherichia coli (strain K12) - 12 TMS - Cell inner membrane / Multi-pass membrane protein
  PMIDs: 7686882, 9278503, 16738553, 15919996
  Pfam: PF00860

2.A.40.7.5  Purine base permease, GhxP or YjcD. Transports purines such as guanine, hypoxanthine, and xanthine. Also transports mutagenic modified purines such as 6-N-hydroxylaminopurine (HAP), 2-amino-HAP (AHAP), 6-mercaptopurine, 6-thioguanine, 1-methylguanine, 8-azaguanine, 6-thioguanine and 2-aminopurine (Kozmin et al. 2013; Papakostas et al. 2013).
  Example: Bacteria Proteobacteria YjcD (GhxP) of E. coli
  Substrates: 7H-purine, N(6)-hydroxyadenine, guanine, guanine, 1-methylguanine, 2-aminopurines, tioguanine, hypoxanthine, hypoxanthine, 9H-xanthine, mercaptopurine
  Protein: ghxP (P0AF52) - Guanine/hypoxanthine permease GhxP - Escherichia coli (strain K12) - 13 TMS - Cell inner membrane / Multi-pass membrane protein
  PMIDs: 8265357, 9278503, 16738553, 15919996
  Pfam: PF00860

2.A.40.7.6  Adenine permease, PurP. Also recognize with low micromolar affinity N(6)-benzoyladenine, 2,6-diaminopurine, and purine (Papakostas et al. 2013).
  Example: Bacteria Proteobacteria PurP of Escherichia coli
  Substrates: adenine
  Protein: adeP (P31466) - Adenine permease AdeP - Escherichia coli (strain K12) - 13 TMS - Cell inner membrane / Multi-pass membrane protein
  PMIDs: 7686882, 9278503, 16738553, 6198438, 8165228, 15919996
  Pfam: PF00860

2.A.40.7.7  Guanine/hypoxanthine uptake porter of 455 aas, YgfQ. Also takes up mutagens such as 1-methylguanine, 8-azaguanine, 6-thioguanine, and 6-mercaptopurine (Papakostas et al. 2013).
  Example: Bacteria Proteobacteria YgfQ of E. coli
  Protein: ghxQ (Q46817) - Guanine/hypoxanthine permease GhxQ - Escherichia coli (strain K12) - 13 TMS - Cell membrane / Multi-pass membrane protein

2.A.40.7.8  NCS2 family permease of 429 aas and 13 apparent TMSs in a 7 + 6 TMS arrangement.
  Example: Bacteria Terrabacteria group NCS2 family protein of Tissierellia bacterium
  Protein: NLW40898.1 - MAG: NCS2 family permease - Tissierellia bacterium - 13 TMS

2.A.40.7.9  Purine transporter, PhZ, of 578 aas and probably 14 TMSs in a 2 + 4 + 2 + 2 + 4 TMS arrangement. Critical residues for transport are located in the TMSs and an internal helix. In the latter, the A418 residue was identified as playing a pivotal role in transport efficiency despite being far from the putative substrate binding site, as mutant A418V showed an increased initial uptake efficiency for the transporter´s physiological substrates (Barraco-Vega et al. 2024).
  Substrates: purine nucleobase
  Protein: AOC89074.1 - purine transporter PhZ - Phanerodontia chrysosporium - 12 TMS

2.A.40.8.1  Uncharacterized protein of 552 aas and 16 TMSs.
  Example: Bacteria Actinobacteria UP of Verrucosispora sediminis
  Protein: SFD63595.1 - putative MFS transporter, AGZA family, xanthine/uracil permease - Verrucosispora sediminis - 16 TMS

2.A.40.8.2  Xanthine permease of 520 aas and 16 TMSs in a 7 + 2 + 7 TMS arrangement.
  Example: Bacteria Proteobacteria Xanthine permease of Providencia stuartii
  Substrates: 9H-xanthine
  Protein: WP_196717834.1 - xanthine permease - Providencia stuartii - 16 TMS

2.A.40.8.3  Uncharacterized protein of 534 aas and 15 apparent TMSs in a 7 + 2 + 6 TMS arrangement.
  Example: Bacteria Proteobacteria UP of Stenotrophomonas maltophilia
  Protein: WP_180882488.1 - hypothetical protein - Stenotrophomonas maltophilia - 14 TMS

2.A.40.8.4  Uncharacterized protein of 604 aas with 14 or 16 TMSs in a 6 + 6 or 7 + 7 TMS arrangement.
  Example: Eukaryota Amoebozoa UP of Cavenderia fasciculata
  Protein: XP_004358236.1 - hypothetical protein DFA_04236 - Cavenderia fasciculata - 14 TMS

2.A.40.8.5  Uncharacterized protein of 759 aas with about 14 TMSs in an apparent 4 + 7 + 3 TMS arrangement.
  Example: Eukaryota Sar UP of Aureococcus anophagefferens
  Protein: KAH8068476.1 - hypothetical protein JL721_6616 - Aureococcus anophagefferens - 10 TMS

2.A.40.8.6  Uncharacterized protein of 520 aas and ~ 14 - 16 TMSs, possibly in a 7 + 2 + 7 TMS arrangement.
  Example: Bacteria Terrabacteria group UP of Alicyclobacillus sp.
  Protein: WP_146821958.1 - MULTISPECIES: hypothetical protein - Alicyclobacillus - 14 TMS

2.A.40.8.7  Uncharacterized permease of 562 aas and possibly 16 TMSs in a 3 + 4 + 2 + 3 + 4 TMS arrangement.
  Example: Bacteria PVC group UP of Planctomycetes bacterium (freshwater metagenome)
  Protein: RLS59858.1 - MAG: permease - Planctomycetes bacterium - 16 TMS

2.A.40.8.8  Uncharacterized protein of 568 aas and ~ 16 TMSs in a 3 + 4 + 2 + 3 + 4 TMS arrangement.
  Example: Eukaryota Sar UP of Polarella glacialis
  Protein: CAE8655663.1 - unnamed protein product - Polarella glacialis - 15 TMS